N-acetylneuraminate metabolism: steps and enzymes across species

Class: Amino-sugar metabolism. Curated in 16 organisms.

Members:
- Cytidine monophosphate-N-acetylneuraminic acid hydroxylase (EC 1.14.18.2), 11 proteins: CMP-N-acetyl-beta-neuraminate + 2 Fe(II)-[cytochrome b5] + O2 + 2 H(+) = CMP-N-glycoloyl-beta-neuraminate + 2 Fe(III)-[cytochrome b5] + H2O
- N-acylneuraminate cytidylyltransferase (EC 2.7.7.43), 6 proteins: an N-acylneuraminate + CTP = a CMP-N-acyl-beta-neuraminate + diphosphate; N-acetylneuraminate + CTP = CMP-N-acetyl-beta-neuraminate + diphosphate
- N-acylneuraminate cytidylyltransferase A (EC 2.7.7.43), 1 protein: an N-acylneuraminate + CTP = a CMP-N-acyl-beta-neuraminate + diphosphate; N-acetylneuraminate + CTP = CMP-N-acetyl-beta-neuraminate + diphosphate
- N-acylneuraminate cytidylyltransferase B (EC 2.7.7.43), 1 protein: an N-acylneuraminate + CTP = a CMP-N-acyl-beta-neuraminate + diphosphate; N-acetylneuraminate + CTP = CMP-N-acetyl-beta-neuraminate + diphosphate
- Putative N-acylneuraminate cytidylyltransferase (EC 2.7.7.43), 1 protein: an N-acylneuraminate + CTP = a CMP-N-acyl-beta-neuraminate + diphosphate
